Organism: Homo sapiens

Regulation collected from pathway and interaction resources:
- E2F4 (Transcription factor E2F4) regulates transcription of [this gene product] [HTRIdb; PMID 17531812]
- Binding partners, no direction known: GPRASP1 [HPRD, SPIKE; PMID 16169070]; HAP1 [HPRD, SPIKE; PMID 16169070, 16713569]; PML [KEGG]; SH3GL3 [HPRD, SPIKE; PMID 16169070, 16713569]

Intercellular roles and location: intracellular

Target: CRIP1
Identifier: P50238
Protein name: Cysteine-rich protein 1